Down Regulation, GSS and GSTs gene leads to Glutathione synthesis
Key event relationship 1373, AOP-Wiki
Upstream event: Down Regulation, GSS and GSTs gene
Downstream event: Glutathione synthesis

Part of:
- Perturbation of cholesterol and glutathione homeostasis leading to hepatotoxicity: Integrated multi-OMICS approach for building AOP (AOP 209)